# Crotoxin complex, aCA3-bCA1-CBb variant
Organism: Crotalus durissus terrificus
Complex Portal accession: CPX-2878
Assembly: Heterotetramer

Class I, beta-neurotoxin, composed of an acidic, non-toxic and non-enzymatic subunit (CA), and a basic, weakly toxic, phospholipase A2 protein (CB). The neurotoxin causes paralysis by both pre- and postsynaptic blocking of acetylcholine signalling. The CA subunit increases the lethal potency of the uncomplexed CB subunit by enabling the toxin to reach the specific protein crotoxin receptor at the neuromuscular junction.

Properties: Class I complex variants, composed of CBb, CBc, CBd with any of the CA isoforms, contain very stable complexes (half-life 10-20 min, Kd = 4.5 nM) of high toxicity and low PLA2 activity. The noncovalent complex is stabilized by numerous hydrophobic contacts, seven intermolecular polar contacts and a chloride binding site. Both the alpha- and beta-chain of CA2 contribute to the buried surface interface with the CB subunit.

Gene Ontology: phospholipase A2 activity (GO:0004623); extracellular region (GO:0005576); toxin activity (GO:0090729)

Components:
- calcium(2+) (CHEBI:29108), 1 copy
- Phospholipase A2 homolog crotoxin acid subunit CA, UniProt P08878-PRO_0000022858, 1 copy
- Phospholipase A2 homolog crotoxin acid subunit CA, UniProt P08878-PRO_0000420453, 1 copy
- Phospholipase A2 homolog crotoxin acid subunit CA, UniProt P08878-PRO_0000420454, 1 copy
- Phospholipase A2 crotoxin basic subunit CBb, UniProt P0CG56, 1 copy

EC: 3.1.1.4
Rhea reactions: RHEA:15801
Evidence: biological system reconstruction evidence based on paralogy evidence used in manual assertion (ECO:0005546)
References: PMID 20109480, PMID 21787789, PMID 8513799